ATP-dependent chromatin remodeling - Homo sapiens (human)
KEGG pathway hsa03082
Organism: Homo sapiens (human) (Eukaryotes > Animals > Mammals > Primates)
Class: Genetic Information Processing > Chromosome

Genes
  CDK2AP2 (10263): cyclin dependent kinase 2 associated protein 2 [K26455]
  MCRS1 (10445): microspherule protein 1 [K11674]
  ZNHIT1 (10467): zinc finger HIT-type containing 1 [K11663]
  KAT5 (10524): lysine acetyltransferase 5 [K11304; EC 2.3.1.48]
  SRCAP (10847): Snf2 related CREBBP activator protein [K11661; EC 5.6.2.-]
  RUVBL2 (10856): RuvB like AAA ATPase 2 [K11338; EC 5.6.2.3]
  BRD8 (10902): bromodomain containing 8 [K11321]
  MORF4L1 (10933): mortality factor 4 like 1 [K11339]
  CHD3 (1107): chromodomain helicase DNA binding protein 3 [K11642; EC 5.6.2.-]
  CHD4 (1108): chromodomain helicase DNA binding protein 4 [K11643; EC 5.6.2.-]
  BAZ2A (11176): bromodomain adjacent to zinc finger domain 2A [K15224]
  BAZ1A (11177): bromodomain adjacent to zinc finger domain 1A [K11655]
  H2AL3 (115482686): H2A.L variant histone 3 [K11251]
  BACC1 (124944): BPTF associated chromatin complex component 1 [K23406]
  INO80C (125476): INO80 complex subunit C [K11667]
  ARID2 (196528): AT-rich interaction domain 2 [K11765]
  BPTF (2186): bromodomain PHD finger transcription factor [K11728]
  H2AC1 (221613): H2A clustered histone 1 [K11251]
  BICRAL (23506): BICRA like chromatin remodeling complex associated protein [K25613]
  SS18L1 (26039): SS18L1 subunit of BAF chromatin remodeling complex [K15623]
  EPC2 (26122): enhancer of polycomb 2 [K11322]
  CECR2 (27443): CECR2 histone acetyl-lysine reader [K25830]
  INO80E (283899): INO80 complex subunit E [K11669]
  BRD7 (29117): bromodomain containing 7 [K11723]
  TFPT (29844): TCF3 fusion partner [K11670]
  BAZ2B (29994): bromodomain adjacent to zinc finger domain 2B [K26167]
  BICRA (29998): BRD4 interacting chromatin remodeling complex associated protein [K25612]
  H2AC8 (3012): H2A clustered histone 8 [K11251]
  H2AC7 (3013): H2A clustered histone 7 [K11251]
  H2AX (3014): H2A.X variant histone [K11251]
  H2AZ1 (3015): H2A.Z variant histone 1 [K11251]
  HDAC1 (3065): histone deacetylase 1 [K06067; EC 3.5.1.98]
  HDAC2 (3066): histone deacetylase 2 [K06067; EC 3.5.1.98]
  H2AC21 (317772): H2A clustered histone 21 [K11251]
  YY2 (404281): YY2 transcription factor [K09201]
  H2AB2 (474381): H2A.B variant histone 2 [K11251]
  H2AB1 (474382): H2A.B variant histone 1 [K11251]
  NFRKB (4798): nuclear factor related to kappaB binding protein [K11671]
  UCHL5 (51377): ubiquitin C-terminal hydrolase L5 [K05610; EC 3.4.19.12]
  ACTL6B (51412): actin like 6B [K11652]
  RSF1 (51773): remodeling and spacing factor 1 [K11657]
  MBD3 (53615): methyl-CpG binding domain protein 3 [K11591]
  POLE3 (54107): DNA polymerase epsilon 3, accessory subunit [K02326; EC 2.7.7.7]
  CHRAC1 (54108): chromatin accessibility complex subunit 1 [K11656]
  ING3 (54556): inhibitor of growth family member 3 [K11319]
  INO80 (54617): INO80 complex ATPase subunit [K11665; EC 5.6.2.-]
  GATAD2A (54815): GATA zinc finger domain containing 2A [K23194]
  INO80D (54891): INO80 complex subunit D [K11668]
  PBRM1 (55193): polybromo 1 [K11757]
  MRGBP (55257): MRG domain binding protein [K11343]
  PHF10 (55274): PHD finger protein 10 [K22197]
  MACROH2A2 (55506): macroH2A.2 histone [K11251]
  H2AJ (55766): H2A.J histone [K11251]
  DMAP1 (55929): DNA methyltransferase 1 associated protein 1 [K11324]
  GATAD2B (57459): GATA zinc finger domain containing 2B [K23194]
  ARID1B (57492): AT-rich interaction domain 1B [K11653]
  MTA3 (57504): metastasis associated 1 family member 3 [K11660]
  EP400 (57634): E1A binding protein p400 [K11320; EC 5.6.2.-]
  RBBP4 (5928): RB binding protein 4, chromatin remodeling factor [K10752]
  RBBP7 (5931): RB binding protein 7, chromatin remodeling factor [K11659]
  DPF2 (5977): double PHD fingers 2 [K13196]
  ACTB (60): actin beta [K05692]
  BCL7A (605): BAF chromatin remodeling complex subunit BCL7A [K25605]
  ACTR6 (64431): actin related protein 6 [K11662]
  MEAF6 (64769): MYST/Esa1 associated factor 6 [K11344]
  SMARCA1 (6594): SNF2 related chromatin remodeling ATPase 1 [K11727; EC 5.6.2.-]
  SMARCA2 (6595): SWI/SNF related BAF chromatin remodeling complex subunit ATPase 2 [K11647; EC 5.6.2.-]
  SMARCA4 (6597): SWI/SNF related BAF chromatin remodeling complex subunit ATPase 4 [K11647; EC 5.6.2.-]
  SMARCB1 (6598): SWI/SNF related BAF chromatin remodeling complex subunit B1 [K11648]
  BRD9 (65980): bromodomain containing 9 [K22184]
  SMARCC1 (6599): SWI/SNF related BAF chromatin remodeling complex subunit C1 [K11649]
  SMARCC2 (6601): SWI/SNF related BAF chromatin remodeling complex subunit C2 [K11649]
  SMARCD1 (6602): SWI/SNF related BAF chromatin remodeling complex subunit D1 [K11650]
  SMARCD2 (6603): SWI/SNF related BAF chromatin remodeling complex subunit D2 [K11650]
  SMARCD3 (6604): SWI/SNF related BAF chromatin remodeling complex subunit D3 [K11650]
  SMARCE1 (6605): SWI/SNF related BAF chromatin remodeling complex subunit E1 [K11651]
  SS18 (6760): SS18 subunit of BAF chromatin remodeling complex [K15623]
  VPS72 (6944): vacuolar protein sorting 72 homolog [K11664]
  ACTG1 (71): actin gamma 1 [K05692]
  H2AC19 (723790): H2A clustered histone 19 [K11251]
  YY1 (7528): YY1 transcription factor [K09201]
  ACTR5 (79913): actin related protein 5 [K11672]
  EPC1 (80314): enhancer of polycomb 1 [K11322]
  YEATS4 (8089): YEATS domain containing 4 [K11341]
  CDK2AP1 (8099): cyclin dependent kinase 2 associated protein 1 [K26454]
  DPF3 (8110): double PHD fingers 3 [K22198]
  DPF1 (8193): double PHD fingers 1 [K22198]
  ARID1A (8289): AT-rich interaction domain 1A [K11653]
  TRRAP (8295): transformation/transcription domain associated protein [K08874]
  H2AC13 (8329): H2A clustered histone 13 [K11251]
  H2AC15 (8330): H2A clustered histone 15 [K11251]
  H2AC14 (8331): H2A clustered histone 14 [K11251]
  H2AC16 (8332): H2A clustered histone 16 [K11251]
  H2AC6 (8334): H2A clustered histone 6 [K11251]
  H2AC4 (8335): H2A clustered histone 4 [K11251]
  H2AC17 (8336): H2A clustered histone 17 [K11251]
  H2AC18 (8337): H2A clustered histone 18 [K11251]
  H2AC20 (8338): H2A clustered histone 20 [K11251]
  INO80B (83444): INO80 complex subunit B [K11666]
  H2AB3 (83740): H2A.B variant histone 3 [K11251]
  PHF6 (84295): PHD finger protein 6 [K23310]
  SMARCA5 (8467): SNF2 related chromatin remodeling ATPase 5 [K11654; EC 5.6.2.-]
  H2AC12 (85235): H2A clustered histone 12 [K11251]
  ACTL6A (86): actin like 6A [K11340]
  RUVBL1 (8607): RuvB like AAA ATPase 1 [K04499; EC 5.6.2.4]
  MBD2 (8932): methyl-CpG binding domain protein 2 [K11590]
  H2AC11 (8969): H2A clustered histone 11 [K11251]
  BAZ1B (9031): bromodomain adjacent to zinc finger domain 1B [K11658]
  MTA1 (9112): metastasis associated 1 [K11660]
  MTA2 (9219): metastasis associated 1 family member 2 [K11660]
  BCL7C (9274): BAF chromatin remodeling complex subunit BCL7C [K25605]
  BCL7B (9275): BAF chromatin remodeling complex subunit BCL7B [K25605]
  H2AC25 (92815): H2A clustered histone 25 [K11251]
  ACTR8 (93973): actin related protein 8 [K11673]
  H2AZ2 (94239): H2A.Z variant histone 2 [K11251]
  MACROH2A1 (9555): macroH2A.1 histone [K11251]
  MORF4L2 (9643): mortality factor 4 like 2 [K11342]

References
  Hasan N and Ahuja N. The Emerging Roles of ATP-Dependent Chromatin Remodeling Complexes in Pancreatic Cancer. Cancers (Basel) 11:cancers11121859 (2019) doi:10.3390/cancers11121859
  He S et al. Structure of nucleosome-bound human BAF complex. Science 367:875-881 (2020) doi:10.1126/science.aaz9761
  Wanior M et al. Exploiting vulnerabilities of SWI/SNF chromatin remodelling complexes for cancer therapy. Oncogene 40:3637-3654 (2021) doi:10.1038/s41388-021-01781-x
  Burgio G et al. Chromatin remodeling regulation by small molecules and metabolites. Biochim Biophys Acta 1799:671-80 (2010) doi:10.1016/j.bbagrm.2010.05.007
